Reaction: a nucleoside 2',3'-cyclic phosphate (MNXM726014) + H2O (WATER) = a nucleoside 2'-phosphate (MNXM741166)
Not balanced or not checked.
Compounds:
- a nucleoside 2',3'-cyclic phosphate (MNXM726014; chebi:66954), C5H7O6P*, charge -1, SMILES [*][C@@H]1O[C@H](CO)[C@H]2OP(=O)([O-])O[C@H]21
- H2O (WATER; mnx:WATER), H2O, charge 0, SMILES [H]O[H]
- a nucleoside 2'-phosphate (MNXM741166; chebi:78552), C5H8O7P*, charge -2, SMILES [*][C@@H]1O[C@H](CO)[C@@H](O)[C@H]1OP(=O)([O-])[O-]

The same reaction in each source database:
- KEGG: 2',3'-Cyclic nucleotide + H2O <=> Nucleoside 2'-phosphate
- MetaCyc: a ribonucleoside 2',3'-cyclic phosphate + H2O => a ribonucleoside 2'-phosphate + H+
- Rhea: a nucleoside 2',3'-cyclic phosphate + H2O = a nucleoside 2'-phosphate + H(+)

Names: nucleoside-2',3'-cyclic-phosphate 2'-nucleotidohydrolase; 2',3'-cyclic-nucleotide 3'-phosphodiesterase
EC numbers: 3.1.4.37 (2',3'-cyclic-nucleotide 3'-phosphodiesterase)
Source identifiers: KEGG R03422, MetaCyc 3.1.4.37-RXN, Rhea 14489
MetaNetX MNXR148151
